A KEGG ortholog group

## Functional classification
KEGG Orthology (KO) > Brite Hierarchies > Protein families: genetic information processing > Transcription factors
Transcription factors > Prokaryotic type > Helix-turn-helix > LysR family

Name of this ortholog: LysR family transcriptional regulator, transcriptional activator of the cysJI operon
KEGG ortholog K21900
Symbol: cysL

## Genes in model organisms
Bacillus subtilis subsp. subtilis 168: cysL

## Cross-references
COG: COG0583

## References
Guillouard I et al. Identification of Bacillus subtilis CysL, a regulator of the cysJI operon, which encodes sulfite reductase. J Bacteriol 184:4681-9 (2002) doi:10.1128/JB.184.17.4681-4689.2002
